UNC119B: pathway-derived functional interactions
Reactome functional interaction network. Organism: Homo sapiens.

UNC119B is acted on by [catalysis, same complex, shared input] RP2.
UNC119B is functionally linked, without direction, to [same complex, shared input] ARL3, CYS1, NPHP3.